Reaction: hexadecanoate + Deacylated-glycophosphatidylinositol (GPI)-anchored protein = {[(Prot-PE-Man),(PE)-Man],[PE]}-Man-GlcN-acylPI + H2O
Not balanced or not checked.
Compounds:
- hexadecanoate (MNXM108; chebi:7896), C16H31O2, charge -1, SMILES CCCCCCCCCCCCCCCC(=O)[O-]
- Deacylated-glycophosphatidylinositol (GPI)-anchored protein (MNXM164726; biggM:dgpi_prot_cho)
- {[(Prot-PE-Man),(PE)-Man],[PE]}-Man-GlcN-acylPI (MNXM165234; biggM:gpi_prot_cho)
- H2O (WATER; mnx:WATER), H2O, charge 0, SMILES [H]O[H]

The same reaction in each source database:
- BiGG: H+ + Hexadecanoate (n-C16:0) + Deacylated-glycophosphatidylinositol (GPI)-anchored protein = H2O H2O + {[(Prot-PE-Man),(PE)-Man],[PE]}-Man-GlcN-acylPI

Names: Glycophosphatidylinositol (GPI) deacylase, endoplasmic reticulum

Source identifiers: BiGG GPIDAer_cho
MetaNetX MNXR100420
